ETS homologous factor
KEGG ortholog K17102
Symbol: EHF

Functional classification
KEGG Orthology (KO) > Brite Hierarchies > Protein families: genetic information processing > Transcription factors
Transcription factors > Eukaryotic type > Helix-turn-helix > Tryptophan clusters Ets-type

Genes in model organisms
Homo sapiens (human): EHF
Mus musculus (house mouse): Ehf
Caenorhabditis elegans (nematode): svh-5
Rattus norvegicus (rat): Ehf
Danio rerio (zebrafish): ehf

References
Bochert MA et al. Molecular cloning and expression of Ehf, a new member of the ets transcription factor/oncoprotein gene family. Biochem Biophys Res Commun 246:176-81 (1998) PMID:9600089
